MNXR104515: Sulfoquinovosyltransferase (n-C18 4)

Reaction: UDP (MNXM1102128) + Sulfoquinovosyldiacylglycerol (n-C18 4) (MNXM147319) = 1,2-Diacyl-sn-glycerol (dioctadec-6-9-12-15-tetraenoyl, n-C18 4) (MNXM147344) + UDP-alpha-D-6-sulfoquinovose (MNXM3379) + H2O (WATER)
Not balanced or not checked.

The same reaction in each source database:
- BiGG SQD2_184_6_9_12_15 (Sulfoquinovosyltransferase (n-C18 4)): H+ + UDP C9H11N2O12P2 + Sulfoquinovosyldiacylglycerol (n-C18 4) = H2O H2O + 1,2-Diacyl-sn-glycerol (dioctadec-6-9-12-15-tetraenoyl, n-C18 4) + UDP-6-sulfoquinovose
